Diseases of Immune System

Organism: Homo sapiens
Source: Reactome R-HSA-5260271

The immune system is a complex network of the biological processes that provide defense mechanisms during infection or in response to an intrinsic danger signal. Compromised immune response may present itself as either overactivity or underactivity of the immune system leading to a broad spectrum of clinical phenotypes that can be categorized into four main groups - autoimmunity, immunodeficiency (ID) with a greater susceptibility to infectious diseases, hypersensitivity to compounds that are usually not harmful, and malignancy. Several host conditions may cause dysfunctional immunity. Among them are inherited and somatic mutations found in the components of immune signaling pathways. In addition to genetic defects, infection with pathogens such as human immunodeficiency virus (HIV), or interaction of immune cells with immunosuppressive drugs result in non-genetic immunodeficiencies. Age-associated alterations in immunity may also contribute to pathogenesis of immunodeficiency .
This Reactome module represents selected defects of the immune system and provides a short description of their clinical phenotypes. This module also describes functional features of defective molecules by both providing a published source for experimental functional analysis data and linking to the corresponding normal process within the Reactome database.
PMID: 22165913, 24795713

Part of: Disease
Contains the pathways:
- Defects of contact activation system and kallikrein-kinin system
- Defects in Toll-like Receptor Cascades

Participating genes (sub-pathways included) (37): 12202, BTK, CD14, CD36, CHUK, F12, F2, FGA, FGB, FGG, HMGB1, IKBKB, IKBKG, IRAK4, KLKB1, LY96, MYD88, NFKB1, NFKB2, NFKBIA, RELA, S100A1, S100A8, S100A9, SERPING1, TICAM1, TIRAP, TLR1, TLR10, TLR2, TLR3, TLR4, TLR5, TLR6, TLR7, TRAF3, UNC93B1
Escherichia coli K-12 genes: fliC
Neisseria meningitidis MC58 genes: porB
Chlamydia trachomatis D/UW-3/CX genes: mip